Organism: Yersinia pseudotuberculosis serotype I (strain IP32953)

Member: Phosphatidylglycerol--prolipoprotein diacylglyceryl transferase, gene lgt (YPTB3034), UniProt Q667F8, EC 2.5.1.145
  L-cysteinyl-[prolipoprotein] + a 1,2-diacyl-sn-glycero-3-phospho-(1'-sn-glycerol) = an S-1,2-diacyl-sn-glyceryl-L-cysteinyl-[prolipoprotein] + sn-glycerol 1-phosphate + H(+) [RHEA:56712]
  Location: Cell inner membrane; Multi-pass membrane protein
  Evidence for the pathway: by sequence model

Pathway: lipoprotein biosynthesis (diacylglyceryl transfer) (protein modification) in Yersinia pseudotuberculosis serotype I (strain IP32953).
